MNXR122165: 2-oxoadipate decarboxylase

Reaction: glutarate + CO2 = 2-oxoadipate + H2O
Not balanced or not checked.

The same reaction in each source database:
- MetaCyc RXN-8167 (2-oxoadipate decarboxylase): 2-oxoadipate + H2O = glutarate + CO2
- ModelSEED rxn46681 (2-oxoadipate decarboxylase): H2O + 2-Oxoadipate = CO2 + 2 H+ + Glutarate
